Organism: Homo sapiens

Complexes listed under this subunit:
EFNA2, [this subunit] [PDB; PDB:2wo3]
[this subunit] x2, EFNB3 x2 [PDB; PDB:4bkf]
EFNA5 x4, [this subunit] x4 [PDB; PDB:4bk5, PDB:4bka, PDB:4m4r]
[this subunit] x2 [PDB; PDB:4w50, PDB:2wo1, PDB:4bk4, PDB:5jr2, PDB:4w4z, PDB:3ckh]

Subunit: EPHA4